Reaction: 4-hydroxyphenylacetonitrile (MNXM3751) + Reduced flavin (MNXM728242) + O2 (MNXM735438) = Flavin (MNXM729101) + (S)-4-hydroxymandelonitrile (MNXM768) + H2O (WATER)
Not balanced or not checked.
Compounds:
- 4-hydroxyphenylacetonitrile (MNXM3751; chebi:16667), C8H7NO, charge 0, SMILES N#CCC1=CC=C(O)C=C1
- Reduced flavin (MNXM728242; seedM:cpd21035), C12H11N4O2*, charge 0, SMILES [*]N1C2=CC(C)=C(C)C=C2NC2C(=O)NC(=O)N=C21
- O2 (MNXM735438; chebi:15379), O2, charge 0, SMILES O=O
- Flavin (MNXM729101; seedM:cpd11630), C12H9N4O2*, charge 0, SMILES [*]N1C2=CC(C)=C(C)C=C2N=C2C(=O)NC(=O)N=C21
- (S)-4-hydroxymandelonitrile (MNXM768; chebi:16660), C8H7NO2, charge 0, SMILES N#C[C@@H](O)C1=CC=C(O)C=C1
- H2O (WATER; mnx:WATER), H2O, charge 0, SMILES [H]O[H]

The same reaction in each source database:
- ModelSEED: O2 + 4-Hydroxybenzyl cyanide + Reduced flavin = H2O + H+ + (S)-4-Hydroxymandelonitrile + Flavin

Names: 4-hydroxyphenylacetonitrile hydroxylase

Source identifiers: ModelSEED rxn43817
MetaNetX MNXR185390
